Signalling family: GALANIN signalling
Organism: Mus musculus
Source: CellChatDB v2

Ligand -> receptor pairs (+ joins subunits):
1. Gal -> Galr1 (secreted signaling; KEGG: mmu04080)
2. Gal -> Galr2 (secreted signaling; KEGG: mmu04080)
3. Gal -> Galr3 (secreted signaling; KEGG: mmu04080)
4. Galp -> Galr1 (secreted signaling; PMID 23233848)
5. Galp -> Galr2 (secreted signaling; PMID 23233848)
6. Galp -> Galr3 (secreted signaling; PMID 23233848)

Ligand-side genes: Gal (Galanin peptides); Galp (Galanin-like peptide)
Receptor genes: Galr1 (Galanin receptor type 1); Galr2 (Galanin receptor type 2); Galr3 (Galanin receptor type 3)